2-Aminoanthraquinone
KEGG compound C14444

## Properties
- Formula: C14H9NO2
- Exact mass: 223.0633
- Mol weight: 223.23

## Cross-references
- CAS: 117-79-3
- PubChem: 17395444
- ChEBI: 34258
- J-GLOBAL: J55.384K
